Pyridostigmine Bromide
Callithrix jacchus, Comparative Toxicogenomics Database, MeSH D011729

Interactions in context:
- Pyridostigmine Bromide inhibits the reaction [Soman results in decreased activity of ACHE protein] (PMID 20144889)
